Automatic matches of the figure's words to Homo sapiens gene names (unchecked): EIF2A, ATF5, TXNIP, NLRP3

Caption: The analogue signalling pathway of TXNIP mediated by ER stress may be a novel therapeutic target in SAH-related EBI. SAH subarachnoid haemorrhage, EBI early brain injury, ER stress endoplasmic reticulum stress, PERK protein kinase RNA-like ER kinase, IRE1α inositol-requiring enzyme-1α, eIF-2α eukaryotic translation initiation factor-2α, ATF-5 activating transcription factor 5, ChREBP carbohydrate response element-binding protein, XBP1 X-box binding protein-1, TRX thioredoxin, TXNIP thioredoxin-interacting protein, NLRP3 inflammasome nod-like receptor protein 3 inflammasome, IL-1β interleukin-1β, ASK-1 apoptosis signal-regulating kinase-1, ROS reactive oxygen species
Paper: Thioredoxin-interacting protein links endoplasmic reticulum stress to inflammatory brain injury and apoptosis after subarachnoid haemorrhage. Qing Zhao, et al. J Neuroinflammation. 2017;14:104. PMC5426069, F6
Pathway figure: Analogue signalling pathway of TXNIP mediated by ER stress may be a novel therapeutic target in SAH-related EBI
